Pathway figure: Identification of key gene networks controlling organic acid and sugar metabolism during watermelon fruit development by integrating metabolic phenotypes and gene expression profiles
Paper: Identification of key gene networks controlling organic acid and sugar metabolism during watermelon fruit development by integrating metabolic phenotypes and gene expression profiles. Muhammad Jawad Umer, et al. Hortic Res. 2020;7:193. PMC7705761, F4
Automatic matches of the figure's words to Homo sapiens gene names (unchecked): PEPC, CS, DAP

Caption: Enzyme names are shown along with their expression patterns at various stages. Grids represent the expression patterns of genes shown as FPKM values: 10, 18, 26, and 34 DAP, left to right. The absolute expression is represented by the grids at 10, 18, 26, and 34 DAP, with FPKM values of 0–1, 1–2, 2–4, 4–8, 8–16, 16–32, 32–64, 64–128, 128–256, 256–512, 512–1200 and >1200
